Ganglioside GM4
===============

SwissLipids class SLM:000489936.
Abbreviation: GM4
Parent class: Ganglioside
SMILES: O[C@H](*)[C@H](CO[*])NC(*)=O
ChEBI: CHEBI:88068
Lipid structures in the class: 130

β-D-Gal-(1↔1ʼ)-Cer + CMP-N-acetyl-β-neuraminate => CMP + ganglioside GM4 + H+ (RHEA:41781), catalysed by ST3GAL5 (Homo sapiens)
Proteins acting on it or on its members in Homo sapiens (Human): ST3GAL5 (Lactosylceramide alpha-2,3-sialyltransferase)